TLR-mediated pathogen recognition and inflammatory signaling in HPV-associated ovarian carcinogenesis
HPV-driven inflammatory pathways in ovarian carcinogenesis: molecular mechanisms and emerging therapeutic interventions. Atefeh Zamani Kermanshahi, et al. J Ovarian Res. 2026;19(NA). PMC12831365, F2

TLR-mediated pathogen recognition and inflammatory signaling in HPV-associated ovarian carcinogenesis. This figure shows TLR signaling triggered by viral and bacterial PAMPs. Activation of MYD88- and TRIF-dependent pathways induces NF-κB and IRF3 signaling, promoting type I interferon and cytokine release, thereby linking HPV recognition to inflammation and ovarian tumorigenesis

Automatic matches of the figure's words to Homo sapiens gene names (unchecked): TLR1, TLR2, TLR5, TLR6, TLR7, TLR8, TLR9, TLR3, TLR4, IRF3
